L-methionine biosynthesis via de novo pathway in Geotalea uraniireducens (strain Rf4) (Geobacter uraniireducens)

Class: Amino-acid biosynthesis

Sub-pathway: O-acetyl-L-homoserine from L-homoserine
Step 1 of 1: Homoserine O-acetyltransferase, gene metXA (Gura_0583), UniProt A5GC94, EC 2.3.1.31
  L-homoserine + acetyl-CoA = O-acetyl-L-homoserine + CoA [RHEA:13701]
  Location: Cytoplasm
  Evidence for the pathway: by sequence model
